NFYC: innate immunity interactions
Curated in InnateDB. Organism: Homo sapiens.

CFTR interacts with NFYC (physical association). electrophoretic mobility supershift assay, epithelial cell of pancreas, pancreatic ductal carcinoma cell, PMID 10075672
Complex of 3 interactors (physical association). anti tag coimmunoprecipitation, PMID 16982898
MS4A2 interacts with NFYC (physical association; MS4A2 dna). chromatin immunoprecipitation assay, mast cell, leukemia cell line, PMID 16982898
NFYC interacts with COL11A1 (physical association; COL11A1 dna). electrophoretic mobility supershift assay, epithelial cell, rhabdomyosarcoma cell line, PMID 12805369